Apod, apolipoprotein D (Rattus norvegicus)

Lipid-related gene in the LIPID MAPS Proteome Database (LMP012480). Gene ID 25239. UniProt P23593.

Synonyms: AOPDGN;
Alternate names: apolipoprotein D; apo-D;
Map Location: 11q11
Summary: may play a role in nerve repair in response to injury [RGD, Feb 2006]
Function: APOD occurs in the macromolecular complex with lecithin- transport and binding of bilin. Appears to be able to transport a variety of ligands in a number of different contexts.
Similarity: Belongs to the calycin superfamily. Lipocalin family
Subcellular Location: Secreted.
Subunit: Homodimer.
Tissue Specificity: Expressed in liver, kidney, bladder, adrenal, cerebrum, duodenum, testis, lung, spleen, pancreas, heart and skin
GO function: cholesterol binding (ISS); transporter activity (IEA)
GO process: aging (IEP); brain development (IEP); glucose metabolic process (ISS); lipid metabolic process (ISS); negative regulation of cytokine production involved in inflammatory response (ISS); negative regulation of focal adhesion assembly (ISS); negative regulation of lipoprotein lipid oxidation (ISS); negative regulation of monocyte chemotactic protein-1 production (ISS); negative regulation of platelet-derived growth factor receptor signaling pathway (ISS); negative regulation of protein import into nucleus (ISS); negative regulation of smooth muscle cell-matrix adhesion (ISS); negative regulation of smooth muscle cell proliferation (ISS); negative regulation of T cell migration (ISS); peripheral nervous system axon regeneration (IEP); response to axon injury (IEP); response to drug (IEP); response to reactive oxygen species (ISS); tissue regeneration (IEP)
GO component: cytoplasm (IDA); cytosolic ribosome (IDA); dendrite (IDA); endoplasmic reticulum (IDA); extracellular space (ISS); neuronal cell body (IDA); perinuclear region of cytoplasm (ISS)
Domains: Apolipoprotein D; Apolipoprotein D, vertebrates; Calycin; Calycin-like; Lipocalin; Lipocalin family conserved site; Lipocalin, ApoD type; Lipocalin/cytosolic fatty-acid binding domain